Acyl-coenzyme A thioesterase THEM4 (gene THEM4, UniProt Q5T1C6, HMDBP11976, locus 1q21); also called Acyl-CoA thioesterase THEM4, Carboxyl-terminal modulator protein, Thioesterase superfamily member 4

Organism: Homo sapiens
EC: 3.1.2.2
Specific function: Has acyl-CoA thioesterase activity towards medium and long-chain (C14 to C18) fatty acyl-CoA substrates, and probably plays an role in mitochondrial fatty acid metabolism. Plays a role in the apoptotic process, possibly via its regulation of AKT1 activity. According to PubMed:11598301, inhibits AKT1 phosphorylation and activity. According to PubMed:17615157, enhances AKT1 activity by favoring its phosphorylation and translocation to plasma membrane.

Associated metabolites:
Palmityl-CoA; Water; Coenzyme A; Palmitic acid

Pathways:
PI3K-Akt signaling pathway (map04151)

Gene Ontology:
Biological process: insulin receptor signaling pathway; protein kinase B signaling cascade; phosphatidylinositol-mediated signaling; fatty acid metabolic process; apoptotic process; nerve growth factor receptor signaling pathway; epidermal growth factor receptor signaling pathway; fibroblast growth factor receptor signaling pathway
Cellular component: mitochondrial inner membrane; ruffle membrane; plasma membrane; mitochondrion; cytosol; mitochondrial intermembrane space
Molecular function: palmitoyl-CoA hydrolase activity